MNXR206836: reaction in the MetaNetX namespace

Reaction: SCH 488128 (MNXM1560740) [side 1] + H(+) (MNXM1) [side 1] + ADP (MNXM40333) [side 1] + phosphate (MNXM9) [side 1] = SCH 488128 (MNXM1560740) [side 2] + ATP (MNXM3) [side 1] + H2O (WATER) [side 1]
Mass and charge balanced. Transport between compartments.
Compounds:
- SCH 488128 (MNXM1560740; vmhM:sch_488128), C30H28F2NO9, charge -1, SMILES O=C(O)[C@@H]1OC(O[C@@H](CC[C@H]2C(=O)N(C3=CC=C(F)C=C3)[C@@H]2C2=CC=C([O-])C=C2)C2=CC=C(F)C=C2)[C@@H](O)[C@H](O)[C@H]1O
- H(+) (MNXM1; mnx:PROTON), H, charge 1, SMILES [H+]
- ADP (MNXM40333; chebi:456216), C10H12N5O10P2, charge -3, SMILES NC1=NC=NC2=C1N=CN2[C@@H]1O[C@H](COP(=O)([O-])OP(=O)([O-])[O-])[C@@H](O)[C@H]1O
- phosphate (MNXM9; chebi:43474), HO4P, charge -2, SMILES [H]OP(=O)([O-])[O-]
- ATP (MNXM3; chebi:30616), C10H12N5O13P3, charge -4, SMILES NC1=NC=NC2=C1N=CN2[C@@H]1O[C@H](COP(=O)([O-])OP(=O)([O-])OP(=O)([O-])[O-])[C@@H](O)[C@H]1O
- H2O (WATER; mnx:WATER), H2O, charge 0, SMILES [H]O[H]

The same reaction in each source database:
- VMH SCH_488128abc: Water [cytosol] + ATP [cytosol] + SCH 488128 [extracellular] => h [cytosol] + ADP [cytosol] + hydrogenphosphate [cytosol] + SCH 488128 [cytosol]
